R3HDM1 (R3H domain containing 1)
Signalling relations curated in SPIKE. Organism: Homo sapiens.

Interacts with: ATXN1 (IP) [PMID 16713569]